One subsystem of iIS312_Epimastigote, a genome-scale metabolic model of Trypanosoma cruzi Dm28c: 53 reactions and 45 genes.

1. Nucleoside-diphosphate kinase (ATP:dUDP), EC 2.7.4.6
   ATP C10H12N5O13P3 + DUDP <=> ADP C10H12N5O10P2 + DUTP  (cytosol)
   Genes: TCDM_00105 or TCDM_02792

2. Nucleoside-diphosphate kinase (ATP:dCDP), EC 2.7.4.6
   ATP C10H12N5O13P3 + DCDP <=> ADP C10H12N5O10P2 + DCTP  (cytosol)
   Genes: TCDM_00105 or TCDM_02792

3. Nucleoside-diphosphate kinase (ATP:dADP), EC 2.7.4.6
   ATP C10H12N5O13P3 + DADP <=> ADP C10H12N5O10P2 + DATP  (cytosol)
   Genes: TCDM_00105 or TCDM_02792

4. Nucleoside diphosphate kinase  ATPIDP, EC 2.7.4.6
   ATP C10H12N5O13P3 + IDP <=> ADP C10H12N5O10P2 + ITP  (cytosol)
   Genes: TCDM_00105 or TCDM_02792

5. Nucleoside-diphophate kinase (ATP:IDP)
   ATP C10H12N5O13P3 + DIDP; 2'-deoxyinosine-5'-diphosphate(3-) + H+ <=> ADP C10H12N5O10P2 + DITP(4-)  (cytosol)
   Genes: TCDM_00105 or TCDM_02792

6. Adenylate cyclase, EC 4.6.1.1
   ATP C10H12N5O13P3 => CAMP + Diphosphate  (cytosol)
   Genes: TCDM_04492 or TCDM_05518 or TCDM_06651 or TCDM_06652 or TCDM_06674 or TCDM_11064 or TCDM_13070

7. Guanylate kinase (GMP:ATP)
   ATP + GMP <=> ADP + GDP  (endoplasmic reticulum)
   Genes: TCDM_04894 or TCDM_06585

8. Deoxyguanylate kinase (dGMP:ATP), EC 2.7.4.13, 2.7.4.12, 2.7.4.8
   ATP C10H12N5O13P3 + DGMP <=> ADP C10H12N5O10P2 + DGDP  (cytosol)
   Genes: TCDM_04894 or TCDM_06585

9. Nucleoside-diphosphate kinase (ATP:dGDP), EC 2.7.4.6
   ATP C10H12N5O13P3 + DGDP <=> ADP C10H12N5O10P2 + DGTP  (cytosol)
   Genes: TCDM_00105 or TCDM_02792

10. Deoxyguanylate kinase (dGMP:ATP)
   ATP + DGMP <=> ADP + DGDP  (endoplasmic reticulum)
   Genes: TCDM_04894 or TCDM_06585

11. GMP synthase, EC 6.3.5.2
   ATP C10H12N5O13P3 + L-Glutamine + H2O + Xanthosine 5'-phosphate => AMP C10H12N5O7P + L-Glutamate + GMP + 2 H+ + Diphosphate  (cytosol)
   Genes: TCDM_06857

12. Guanylate kinase (GMP:ATP), EC 2.7.4.8
   ATP C10H12N5O13P3 + GMP <=> ADP C10H12N5O10P2 + GDP  (cytosol)
   Genes: TCDM_04894 or TCDM_06585

13. Guanine phosphoribosyltransferase, EC 2.4.2.8, 2.4.2.7, 2.4.2.22
   Guanine + 5-Phospho-alpha-D-ribose 1-diphosphate <=> GMP + Diphosphate  (cytosol)
   Genes: TCDM_01381 or TCDM_01382

14. Nucleoside-diphosphate kinase (ATP:GDP), nuclear, EC 2.7.4.6
   ATP + GDP <=> ADP + GTP  (nucleus)
   Genes: TCDM_00105 or TCDM_02792

15. Nucleoside-diphosphate kinase (ATP:UDP), nuclear, EC 2.7.4.6
   ATP + UDP <=> ADP + UTP  (nucleus)
   Genes: TCDM_00105 or TCDM_02792

16. Nucleoside-diphosphate kinase (ATP:CDP),nuclear, EC 2.7.4.6
   ATP + CDP <=> ADP + CTP  (nucleus)
   Genes: TCDM_00105 or TCDM_02792

17. Nucleoside-diphosphate kinase (ATP:dTDP), nuclear, EC 2.7.4.6
   ATP + DTDP <=> ADP + DTTP  (nucleus)
   Genes: TCDM_00105 or TCDM_02792

18. Nucleoside-diphosphate kinase (ATP:IDP), nuclear, EC 2.7.4.6
   ATP + IDP <=> ADP + ITP  (nucleus)
   Genes: TCDM_00105 or TCDM_02792

19. Nucleoside-diphophate kinase (ATP:IDP)
   ATP + DIDP; 2'-deoxyinosine-5'-diphosphate(3-) + H+ <=> ADP + DITP(4-)  (nucleus)
   Genes: TCDM_00105 or TCDM_02792

20. Ribonucleoside-diphosphate reductase (GDP), nuclear (tryparedoxin), EC 1.17.4.1
   GDP + Reduced tryparedoxin => DGDP + H2O + Oxidized tryparedoxin  (nucleus)
   Genes: TCDM_04552 or TCDM_08240

21. Nucleoside-diphosphate kinase (ATP:dGDP), nuclear, EC 2.7.4.6
   ATP + DGDP <=> ADP + DGTP  (nucleus)
   Genes: TCDM_00105 or TCDM_02792

22. Ribonucleoside-diphosphate reductase (CDP), nuclear (tryparedoxin), EC 1.17.4.1
   CDP + Reduced tryparedoxin => DCDP + H2O + Oxidized tryparedoxin  (nucleus)
   Genes: TCDM_04552 or TCDM_08241

23. Nucleoside-diphosphate kinase (ATP:dCDP), nuclear, EC 2.7.4.6
   ATP + DCDP <=> ADP + DCTP  (nucleus)
   Genes: TCDM_00105 or TCDM_02792

24. Ribonucleoside-diphosphate reductase (UDP), nuclear (tryparedoxin), EC 1.17.4.1
   Reduced tryparedoxin + UDP => DUDP + H2O + Oxidized tryparedoxin  (nucleus)
   Genes: TCDM_04552 or TCDM_08242

25. Nucleoside-diphosphate kinase (ATP:dUDP), nuclear, EC 2.7.4.6
   ATP + DUDP <=> ADP + DUTP  (nucleus)
   Genes: TCDM_00105 or TCDM_02792

26. Adenosine hydrolase, EC 3.2.2.8, 3.2.2.7, 3.2.2.1
   Adenosine + H2O => Adenine + D-Ribose  (cytosol)
   Genes: TCDM_00313

27. Adenine phosphoribosyltransferase, EC 2.4.2.8, 2.4.2.7
   Adenine + 5-Phospho-alpha-D-ribose 1-diphosphate <=> AMP C10H12N5O7P + Diphosphate  (cytosol)
   Genes: TCDM_01381 or TCDM_01382

28. Ribosylpyrimidine nucleosidase, EC 3.2.2.8, 3.2.2.1
   Guanosine + H2O => Guanine + D-Ribose  (cytosol)
   Genes: TCDM_00313

29. Guanine deaminase, EC 3.5.4.3
   Guanine + H2O + H+ => Ammonium + Xanthine  (cytosol)
   Genes: TCDM_04261

30. Inosine hydrolase, EC 3.2.2.8, 3.2.2.2, 3.2.2.1
   H2O + Inosine => Hypoxanthine + D-Ribose  (cytosol)
   Genes: TCDM_00313

31. Xanthosine hydrolase, EC 3.2.2.1
   H2O + Xanthosine => D-Ribose + Xanthine  (cytosol)
   Genes: TCDM_00313

32. Ribonucleoside-diphosphate reductase, nuclear (tryparedoxin), EC 1.17.4.1
   ADP + Reduced tryparedoxin => DADP + H2O + Oxidized tryparedoxin  (nucleus)
   Genes: TCDM_04552 or TCDM_08240

33. Nucleoside-diphosphate kinase (ATP:dADP), nuclear, EC 2.7.4.6
   ATP + DADP <=> ADP + DATP  (nucleus)
   Genes: TCDM_00105 or TCDM_02792

34. Adenylosuccinate synthase, EC 6.3.4.4
   L-Aspartate + GTP + IMP => N6-(1,2-Dicarboxyethyl)-AMP + GDP + 2 H+ + Phosphate  (cytosol)
   Genes: TCDM_08690

35. Adenylsuccinate lyase, EC 4.3.2.2
   N6-(1,2-Dicarboxyethyl)-AMP <=> AMP C10H12N5O7P + Fumarate  (cytosol)
   Genes: TCDM_07701

36. Adenylosuccinate lyase, EC 4.3.2.2
   (S)-2-[5-Amino-1-(5-phospho-D-ribosyl)imidazole-4-carboxamido]succinate <=> 5-Amino-1-(5-Phospho-D-ribosyl)imidazole-4-carboxamide + Fumarate  (cytosol)
   Genes: TCDM_07701

37. 1-(5'-Phosphoribosyl)-5-amino-4-imidazolecarboxamide:pyrophosphate phosphoribosyltransferase
   5-Amino-1-(5-Phospho-D-ribosyl)imidazole-4-carboxamide + Diphosphate <=> 5 Amino 4 imidazolecarboxyamide + 5-Phospho-alpha-D-ribose 1-diphosphate  (cytosol)
   Genes: TCDM_01381 or TCDM_01382

38. Adenosine kinase, EC 2.7.1.74, 2.7.1.20
   Adenosine + ATP C10H12N5O13P3 <=> ADP C10H12N5O10P2 + AMP C10H12N5O7P + H+  (cytosol)
   Genes: TCDM_01513 or TCDM_02507

39. Adenosine kinase
   Adenosine + ATP C10H12N5O13P3 <=> ADP C10H12N5O10P2 + AMP C10H12N5O7P + H+  (peroxisome/glyoxysome)
   Genes: TCDM_01513 or TCDM_02508

40. Adenosine kinase, mitochondria, EC 2.7.1.74, 2.7.1.20
   Adenosine + ATP C10H12N5O13P3 <=> ADP C10H12N5O10P2 + AMP + H+  (mitochondria)
   Genes: TCDM_01513 or TCDM_02509

41. Adenosine kinase
   Adenosine + ATP <=> ADP + AMP + H+  (endoplasmic reticulum)
   Genes: TCDM_01513 or TCDM_02510

42. Deoxyadenosine kinase, EC 2.7.1.74, 2.7.1.145, 2.7.1.76
   ATP C10H12N5O13P3 + Deoxyadenosine => ADP C10H12N5O10P2 + DAMP + H+  (cytosol)

43. Adenylate kinase, EC 2.7.4.3
   AMP C10H12N5O7P + ATP C10H12N5O13P3 <=> 2 ADP C10H12N5O10P2  (cytosol)
   Genes: TCDM_03235 or TCDM_04158 or TCDM_08877 or TCDM_13770 or TCDM_13973 or TCDM_14420

44. Adenylate kinase  mitochondrial, EC 2.7.4.3
   AMP + ATP C10H12N5O13P3 <=> 2 ADP C10H12N5O10P2  (mitochondria)
   Genes: TCDM_03235 or TCDM_04158 or TCDM_08877 or TCDM_13770 or TCDM_13973 or TCDM_14420

45. Adenosine monophosphate deaminase
   AMP C10H12N5O7P + H2O <=> IMP + Ammonia  (peroxisome/glyoxysome)
   Genes: TCDM_06911 or TCDM_06912 or TCDM_07353 or TCDM_07809 or TCDM_07810 or TCDM_08771

46. IMP dehydrogenase, glycosome
   H2O + IMP + NAD+ => H+ + NADH + Xanthosine 5'-phosphate  (peroxisome/glyoxysome)
   Genes: TCDM_09871

47. Phosphoribosylpyrophosphate synthetase, EC 2.7.6.1
   ATP C10H12N5O13P3 + Alpha-D-Ribose 5-phosphate => AMP C10H12N5O7P + H+ + 5-Phospho-alpha-D-ribose 1-diphosphate  (cytosol)
   Genes: TCDM_01624 or TCDM_02935 or TCDM_04347 or TCDM_07491

48. Phosphoribosylpyrophosphate synthetase
   ATP C10H12N5O13P3 + Alpha-D-Ribose 5-phosphate => AMP C10H12N5O7P + H+ + 5-Phospho-alpha-D-ribose 1-diphosphate  (peroxisome/glyoxysome)
   Genes: TCDM_01624 or TCDM_02935 or TCDM_04347 or TCDM_07491

49. Hypoxanthine phosphoribosyltransferase (Hypoxanthine)
   Hypoxanthine + 5-Phospho-alpha-D-ribose 1-diphosphate => IMP + Diphosphate  (peroxisome/glyoxysome)
   Genes: TCDM_05590

50. Nucleoside-diphosphate kinase (ATP:GDP), EC 2.7.4.6
   ATP C10H12N5O13P3 + GDP <=> ADP C10H12N5O10P2 + GTP  (cytosol)
   Genes: TCDM_00105 or TCDM_02792

51. Nucleoside-diphosphate kinase (ATP:UDP), EC 2.7.4.6
   ATP C10H12N5O13P3 + UDP <=> ADP C10H12N5O10P2 + UTP  (cytosol)
   Genes: TCDM_00105 or TCDM_02792

52. Nucleoside-diphosphate kinase (ATP:CDP), EC 2.7.4.6
   ATP C10H12N5O13P3 + CDP <=> ADP C10H12N5O10P2 + CTP  (cytosol)
   Genes: TCDM_00105 or TCDM_02792

53. Nucleoside-diphosphate kinase (ATP:dTDP), EC 2.7.4.6
   ATP C10H12N5O13P3 + DTDP <=> ADP C10H12N5O10P2 + DTTP  (cytosol)
   Genes: TCDM_00105 or TCDM_02792

Genes: TCDM_00105, TCDM_02792, TCDM_04492, TCDM_05518, TCDM_06651, TCDM_06652, TCDM_06674, TCDM_11064, TCDM_13070, TCDM_04894, TCDM_06585, TCDM_06857, TCDM_04261, TCDM_04552, TCDM_08240, TCDM_08241, TCDM_08242, TCDM_00313, TCDM_01381, TCDM_01382, TCDM_08690, TCDM_01513, TCDM_02507, TCDM_02508, TCDM_02509, TCDM_02510, TCDM_05590, TCDM_03235, TCDM_04158, TCDM_08877, TCDM_13770, TCDM_13973, TCDM_14420, TCDM_07701, TCDM_09871, TCDM_06911, TCDM_06912, TCDM_07353, TCDM_07809, TCDM_07810, TCDM_08771, TCDM_01624, TCDM_02935, TCDM_04347, TCDM_07491

Subsystem: *Purine Metabolism